Mycotoxin biosynthesis in Acremonium sp

Class: Mycotoxin biosynthesis

Member: Hybrid PKS-NRPS synthetase pydA, gene pydA, UniProt A0A8F4S6Z6, EC 2.3.1.-, 6.3.2.-
  Cofactors: pantetheine 4'-phosphate
  Function: Hybrid PKS-NRPS synthetase; part of the gene cluster that mediates the biosynthesis of pyrrocidines, fungal natural products containing a macrocyclic para-cyclophane connected to a decahydrofluorene ring system that show potent antibiotic activities toward Gram-negative bacteria (PubMed:33834778). Within the pathway, the PKS-NRPS pydA, with the help of the trans-enoyl reductase pydC, synthesize the polyketide-tyrosyl acyl thioester product which can be reductively off-loaded by the terminal reductase (R) domain in pydA (PubMed:33834778). The PKS module of pydA acts in combination with the trans-acting enoyl reductase pydC to produce a methylated polyketide attached to the ACP domain (PubMed:33834778). In parallel, the adenylation (A) domain of the NRPS module activated L-tyrosine, which is then transferred to the ACP domain. The condensation (C) domain subsequently link this group to the polyketide chain, forming an enzyme-bound amide (PubMed:33834778). The alpha/beta hydrolase pydG is then required to catalyze the subsequent Knoevenagel condensation that affords the 3-pyrrolin-2-one ring, whereas the four proteins pydB, pydE, pydX and pydZ then function synergistically to form the cyclophane. PydB and the membrane-bound pydX and pydZ are lipid-binding proteins that can sequester and mold the pdyG product into the inverse S-shape. Binding of the medium chain reductase pydE to the complex would trigger the cascade oxidative cyclization. PydY is involved in the Diels-Alder cycloaddition that forms the decahydrofluorene core. Additional non-enzymatic hydroxylation yields pyrrocidine A2 which can be further reduced into pyrrocidine B by an endogenous reductase (Probable).
  Evidence for the pathway: experimental (PMID:33834778)
Member: Hexane cyclase pydB, gene pydB, UniProt A0A8F4S9U3, EC 5.5.1.-
  Function: Hexane cyclase; part of the gene cluster that mediates the biosynthesis of pyrrocidines, fungal natural products containing a macrocyclic para-cyclophane connected to a decahydrofluorene ring system that show potent antibiotic activities toward Gram-negative bacteria (PubMed:33834778). Within the pathway, pydB functions synergistically with pydE, pydX and pydZ to form the cyclophane (PubMed:33834778). The pathway begins with the PKS-NRPS pydA which, with the help of the trans-enoyl reductase pydC, synthesizes the polyketide-tyrosyl acyl thioester product which can be reductively off-loaded by the terminal reductase (R) domain in pydA. The alpha/beta hydrolase pydG is then required to catalyze the subsequent Knoevenagel condensation that affords the 3-pyrrolin-2-one ring, whereas the four proteins pydB, pydE, pydX and pydZ then function synergistically to form the cyclophane. PydB and the membrane-bound pydX and pydZ are lipid-binding proteins that can sequester and mold the pdyG product into the inverse S-shape. Binding of the medium chain reductase pydE to the complex would trigger the cascade oxidative cyclization. PydY is involved the Diels-Alder cycloaddition that forms the decahydrofluorene core. Additional non-enzymatic hydroxylation yields pyrrocidine A2 which can be further reduced into pyrrocidine B by an endogenous reductase (Probable).
  Evidence for the pathway: experimental (PMID:33834778)
Member: Trans-enoyl reductase pydC, gene pydC, UniProt A0A8F4S717, EC 1.-.-.-
  Function: Trans-enoyl reductase; part of the gene cluster that mediates the biosynthesis of pyrrocidines, fungal natural products containing a macrocyclic para-cyclophane connected to a decahydrofluorene ring system that show potent antibiotic activities toward Gram-negative bacteria (PubMed:33834778). Within the pathway, the PKS-NRPS pydA, with the help of the trans-enoyl reductase pydC, synthesize the polyketide-tyrosyl acyl thioester product which can be reductively off-loaded by the terminal reductase (R) domain in pydA (PubMed:33834778). The PKS module of pydA acts in combination with the trans-acting enoyl reductase pydC to produce a methylated polyketide attached to the ACP domain (PubMed:33834778). In parallel, the adenylation (A) domain of the NRPS module activated L-tyrosine, which is then transferred to the ACP domain. The condensation (C) domain subsequently link this group to the polyketide chain, forming an enzyme-bound amide (PubMed:33834778). The alpha/beta hydrolase pydG is then required to catalyze the subsequent Knoevenagel condensation that affords the 3-pyrrolin-2-one ring, whereas the four proteins pydB, pydE, pydX and pydZ then function synergistically to form the cyclophane. PydB and the membrane-bound pydX and pydZ are lipid-binding proteins that can sequester and mold the pdyG product into the inverse S-shape. Binding of the medium chain reductase pydE to the complex would trigger the cascade oxidative cyclization. PydY is involved in the Diels-Alder cycloaddition that forms the decahydrofluorene core. Additional non-enzymatic hydroxylation yields pyrrocidine A2 which can be further reduced into pyrrocidine B by an endogenous reductase (Probable).
  Evidence for the pathway: experimental (PMID:33834778)
Member: Medium chain reductase pydE, gene pydE, UniProt A0A8F4NVX8, EC 1.-.-.-
  Function: Medium chain reductase; part of the gene cluster that mediates the biosynthesis of pyrrocidines, fungal natural products containing a macrocyclic para-cyclophane connected to a decahydrofluorene ring system that show potent antibiotic activities toward Gram-negative bacteria (PubMed:33834778). Within the pathway, pydE functions synergistically with pydB, pydX and pydZ to form the cyclophane (PubMed:33834778). The pathway begins with the PKS-NRPS pydA which, with the help of the trans-enoyl reductase pydC, synthesizes the polyketide-tyrosyl acyl thioester product which can be reductively off-loaded by the terminal reductase (R) domain in pydA. The alpha/beta hydrolase pydG is then required to catalyze the subsequent Knoevenagel condensation that affords the 3-pyrrolin-2-one ring, whereas the four proteins pydB, pydE, pydX and pydZ then function synergistically to form the cyclophane. PydB and the membrane-bound pydX and pydZ are lipid-binding proteins that can sequester and mold the pdyG product into the inverse S-shape. Binding of the medium chain reductase pydE to the complex would trigger the cascade oxidative cyclization. PydY is involved in the Diels-Alder cycloaddition that forms the decahydrofluorene core. Additional non-enzymatic hydroxylation yields pyrrocidine A2 which can be further reduced into pyrrocidine B by an endogenous reductase (Probable).
  Evidence for the pathway: experimental (PMID:33834778)
Member: Alpha/beta hydrolase pydG, gene pydG, UniProt A0A8F4NUL3, EC 3.7.1.-
  Function: Alpha/beta hydrolasee; part of the gene cluster that mediates the biosynthesis of pyrrocidines, fungal natural products containing a macrocyclic para-cyclophane connected to a decahydrofluorene ring system that show potent antibiotic activities toward Gram-negative bacteria (PubMed:33834778). Within the pathway, pydG catalyzes the Knoevenagel condensation that affords the 3-pyrrolin-2-one ring, using as substrate the polyketide-tyrosyl acyl thioester product of pydA (PubMed:33834778). The pathway begins with the PKS-NRPS pydA which, with the help of the trans-enoyl reductase pydC, synthesizes the polyketide-tyrosyl acyl thioester product which can be reductively off-loaded by the terminal reductase (R) domain in pydA. The alpha/beta hydrolase pydG is then required to catalyze the subsequent Knoevenagel condensation that affords the 3-pyrrolin-2-one ring, whereas the four proteins pydB, pydE, pydX and pydZ then function synergistically to form the cyclophane. PydB and the membrane-bound pydX and pydZ are lipid-binding proteins that can sequester and mold the pdyG product into the inverse S-shape. Binding of the medium chain reductase pydE to the complex would trigger the cascade oxidative cyclization. PydY is involved in the Diels-Alder cycloaddition that forms the decahydrofluorene core. Additional non-enzymatic hydroxylation yields pyrrocidine A2 which can be further reduced into pyrrocidine B by an endogenous reductase (Probable).
  Evidence for the pathway: experimental (PMID:33834778)
Member: Epoxidase pydX, gene pydX, UniProt A0A8F4S8P5, EC 1.14.-.-
  Location: Membrane; Multi-pass membrane protein
  Function: Epoxidase; part of the gene cluster that mediates the biosynthesis of pyrrocidines, fungal natural products containing a macrocyclic para-cyclophane connected to a decahydrofluorene ring system that show potent antibiotic activities toward Gram-negative bacteria (PubMed:33834778). Within the pathway, pydX functions synergistically with pydB, pydE and pydZ to form the cyclophane (PubMed:33834778). The pathway begins with the PKS-NRPS pydA which, with the help of the trans-enoyl reductase pydC, synthesizes the polyketide-tyrosyl acyl thioester product which can be reductively off-loaded by the terminal reductase (R) domain in pydA. The alpha/beta hydrolase pydG is then required to catalyze the subsequent Knoevenagel condensation that affords the 3-pyrrolin-2-one ring, whereas the four proteins pydB, pydE, pydX and pydZ then function synergistically to form the cyclophane. PydB and the membrane-bound pydX and pydZ are lipid-binding proteins that can sequester and mold the pdyG product into the inverse S-shape. Binding of the medium chain reductase pydE to the complex would trigger the cascade oxidative cyclization. PydY is involved in the Diels-Alder cycloaddition that forms the decahydrofluorene core. Additional non-enzymatic hydroxylation yields pyrrocidine A2 which can be further reduced into pyrrocidine B by an endogenous reductase (Probable).
  Evidence for the pathway: experimental (PMID:33834778)
Member: Pericyclase pydY, gene pydY, UniProt A0A8F4NUC6, EC 5.-.-.-
  Function: Pericyclase; part of the gene cluster that mediates the biosynthesis of pyrrocidines, fungal natural products containing a macrocyclic para-cyclophane connected to a decahydrofluorene ring system that show potent antibiotic activities toward Gram-negative bacteria (PubMed:33834778). Within the pathway, pydY is involved in the late Diels-Alder cycloaddition step that leads to the formation of the decahydrofluorene core (PubMed:33834778). The pathway begins with the PKS-NRPS pydA which, with the help of the trans-enoyl reductase pydC, synthesizes the polyketide-tyrosyl acyl thioester product which can be reductively off-loaded by the terminal reductase (R) domain in pydA. The alpha/beta hydrolase pydG is then required to catalyze the subsequent Knoevenagel condensation that affords the 3-pyrrolin-2-one ring, whereas the four proteins pydB, pydE, pydX and pydZ then function synergistically to form the cyclophane. PydB and the membrane-bound pydX and pydZ are lipid-binding proteins that can sequester and mold the pdyG product into the inverse S-shape. Binding of the medium chain reductase pydE to the complex would trigger the cascade oxidative cyclization. PydY is involved in the Diels-Alder cycloaddition that forms the decahydrofluorene core. Additional non-enzymatic hydroxylation yields pyrrocidine A2 which can be further reduced into pyrrocidine B by an endogenous reductase (Probable).
  Evidence for the pathway: experimental (PMID:33834778)
Member: Cyclic ether formation enzyme pydZ, gene pydZ, UniProt A0A8F4S726, EC 5.-.-.-
  Location: Membrane; Multi-pass membrane protein
  Function: Cyclic ether formation enzyme; part of the gene cluster that mediates the biosynthesis of pyrrocidines, fungal natural products containing a macrocyclic para-cyclophane connected to a decahydrofluorene ring system that show potent antibiotic activities toward Gram-negative bacteria (PubMed:33834778). Within the pathway, pydZ functions synergistically with pydB, pydE and pydX to form the cyclophane (PubMed:33834778). The pathway begins with the PKS-NRPS pydA which, with the help of the trans-enoyl reductase pydC, synthesizes the polyketide-tyrosyl acyl thioester product which can be reductively off-loaded by the terminal reductase (R) domain in pydA. The alpha/beta hydrolase pydG is then required to catalyze the subsequent Knoevenagel condensation that affords the 3-pyrrolin-2-one ring, whereas the four proteins pydB, pydE, pydX and pydZ then function synergistically to form the cyclophane. PydB and the membrane-bound pydX and pydZ are lipid-binding proteins that can sequester and mold the pdyG product into the inverse S-shape. Binding of the medium chain reductase pydE to the complex would trigger the cascade oxidative cyclization. PydY is involved in the Diels-Alder cycloaddition that forms the decahydrofluorene core. Additional non-enzymatic hydroxylation yields pyrrocidine A2 which can be further reduced into pyrrocidine B by an endogenous reductase (Probable).
  Evidence for the pathway: experimental (PMID:33834778)
Member: Hybrid PKS-NRPS synthetase ucsA, gene ucsA, UniProt A0A411KUP8, EC 2.3.1.-, 6.3.2.-
  Function: Hybrid PKS-NRPS synthetase; part of the gene cluster that mediates the biosynthesis of UCS1025A, a member of the pyrrolizidinone family that acts as a strong telomerase inhibitor and displays potent antibacterial and antitumor properties (PubMed:29373009). These compounds share a hemiaminal-containing pyrrolizidinone core fused with a gamma-lactone, giving a furopyrrolizidine that is connected to a decalin fragment (PubMed:29373009). The polyketide synthase module (PKS) of the PKS-NRPS ucsA is responsible for the synthesis of the polyketide backbone via the condensation of an acetyl-CoA starter unit with 6 malonyl-CoA units (PubMed:29373009). The downstream nonribosomal peptide synthetase (NRPS) module then amidates the carboxyl end of the polyketide with a 2S,3S-methylproline derived from L-isoleucine by the 2-oxoglutarate-dependent dioxygenase ucsF which converts L-isoleucine to (4S,5S)-4-methylpyrroline-5-carboxylate that is further converted to 2S,3S-methylproline by the pyrroline-5-carboxylate reductase ucsG (PubMed:29373009). Reductive release of the completed aminoacyl polyketide from the assembly line can form the 3-pyrrolin-2-one structure via an intramolecular Knoevenagel reaction (PubMed:29373009). Because ucsA lacks a designated enoylreductase (ER) domain, the required activity is provided the enoyl reductase ucsL (PubMed:29373009). This keto acyclic precursor is the substrate of the Diels-Alderase ucsH, that catalyzes the Diels-Alder cycloaddition (PubMed:29373009). Oxidation of the 3S-methyl group to a carboxylate by the cytochrome P450 monooxygenase ucsK allows an oxa-Michael cyclization that might involve the reductase/dehydrogenase ucsI and which furnishes the furopyrrolizidine (PubMed:29373009). The oxidase ucsJ likely plays a critical role in stereoselective reduction of the C5-C6 double bond to afford the required R-configured carboxylate group (Probable). Further enolization and oxidation at C5 by an unidentified enzyme affords the last intermediate that can undergo oxa-Michael cyclization to yield UCS1025A (Probable).
  Evidence for the pathway: experimental (PMID:29373009)
Member: Methyltransferase ucsB, gene ucsB, UniProt A0A411KUP5, EC 2.1.1.-
  Function: Methyltransferase; part of the gene cluster that mediates the biosynthesis of UCS1025A, a member of the pyrrolizidinone family that acts as a strong telomerase inhibitor and displays potent antibacterial and antitumor properties (PubMed:29373009). These compounds share a hemiaminal-containing pyrrolizidinone core fused with a gamma-lactone, giving a furopyrrolizidine that is connected to a decalin fragment (PubMed:29373009). The polyketide synthase module (PKS) of the PKS-NRPS ucsA is responsible for the synthesis of the polyketide backbone via the condensation of an acetyl-CoA starter unit with 6 malonyl-CoA units (PubMed:29373009). The downstream nonribosomal peptide synthetase (NRPS) module then amidates the carboxyl end of the polyketide with a 2S,3S-methylproline derived from L-isoleucine by the 2-oxoglutarate-dependent dioxygenase ucsF which converts L-isoleucine to (4S,5S)-4-methylpyrroline-5-carboxylate that is further converted to 2S,3S-methylproline by the pyrroline-5-carboxylate reductase ucsG (PubMed:29373009). Reductive release of the completed aminoacyl polyketide from the assembly line can form the 3-pyrrolin-2-one structure via an intramolecular Knoevenagel reaction (PubMed:29373009). Because ucsA lacks a designated enoylreductase (ER) domain, the required activity is provided the enoyl reductase ucsL (PubMed:29373009). This keto acyclic precursor is the substrate of the Diels-Alderase ucsH, that catalyzes the Diels-Alder cycloaddition (PubMed:29373009). Oxidation of the 3S-methyl group to a carboxylate by the cytochrome P450 monooxygenase ucsK allows an oxa-Michael cyclization that might involve the reductase/dehydrogenase ucsI and which furnishes the furopyrrolizidine (PubMed:29373009). The oxidase ucsJ likely plays a critical role in stereoselective reduction of the C5-C6 double bond to afford the required R-configured carboxylate group (Probable). Further enolization and oxidation at C5 by an unidentified enzyme affords the last intermediate that can undergo oxa-Michael cyclization to yield UCS1025A (Probable).
  Evidence for the pathway: curator inference (PMID:29373009)
Member: Alpha/beta hydrolase ucsC, gene ucsC, UniProt A0A411KUP9, EC 3.7.1.-
  Function: Alpha/beta hydrolase; part of the gene cluster that mediates the biosynthesis of UCS1025A, a member of the pyrrolizidinone family that acts as a strong telomerase inhibitor and displays potent antibacterial and antitumor properties (PubMed:29373009). These compounds share a hemiaminal-containing pyrrolizidinone core fused with a gamma-lactone, giving a furopyrrolizidine that is connected to a decalin fragment (PubMed:29373009). The polyketide synthase module (PKS) of the PKS-NRPS ucsA is responsible for the synthesis of the polyketide backbone via the condensation of an acetyl-CoA starter unit with 6 malonyl-CoA units (PubMed:29373009). The downstream nonribosomal peptide synthetase (NRPS) module then amidates the carboxyl end of the polyketide with a 2S,3S-methylproline derived from L-isoleucine by the 2-oxoglutarate-dependent dioxygenase ucsF which converts L-isoleucine to (4S,5S)-4-methylpyrroline-5-carboxylate that is further converted to 2S,3S-methylproline by the pyrroline-5-carboxylate reductase ucsG (PubMed:29373009). Reductive release of the completed aminoacyl polyketide from the assembly line can form the 3-pyrrolin-2-one structure via an intramolecular Knoevenagel reaction (PubMed:29373009). Because ucsA lacks a designated enoylreductase (ER) domain, the required activity is provided the enoyl reductase ucsL (PubMed:29373009). This keto acyclic precursor is the substrate of the Diels-Alderase ucsH, that catalyzes the Diels-Alder cycloaddition (PubMed:29373009). Oxidation of the 3S-methyl group to a carboxylate by the cytochrome P450 monooxygenase ucsK allows an oxa-Michael cyclization that might involve the reductase/dehydrogenase ucsI and which furnishes the furopyrrolizidine (PubMed:29373009). The oxidase ucsJ likely plays a critical role in stereoselective reduction of the C5-C6 double bond to afford the required R-configured carboxylate group (Probable). Further enolization and oxidation at C5 by an unidentified enzyme affords the last intermediate that can undergo oxa-Michael cyclization to yield UCS1025A (Probable).
  Evidence for the pathway: curator inference (PMID:29373009)
Member: Short-chain dehydrogenase/reductase ucsE, gene ucsE, UniProt A0A411KUU9, EC 1.1.-.-
  Cofactors: NADP(+)
  Location: Membrane; Single-pass membrane protein
  Function: Short-chain dehydrogenase/reductase; part of the gene cluster that mediates the biosynthesis of UCS1025A, a member of the pyrrolizidinone family that acts as a strong telomerase inhibitor and displays potent antibacterial and antitumor properties (PubMed:29373009). These compounds share a hemiaminal-containing pyrrolizidinone core fused with a gamma-lactone, giving a furopyrrolizidine that is connected to a decalin fragment (PubMed:29373009). The polyketide synthase module (PKS) of the PKS-NRPS ucsA is responsible for the synthesis of the polyketide backbone via the condensation of an acetyl-CoA starter unit with 6 malonyl-CoA units (PubMed:29373009). The downstream nonribosomal peptide synthetase (NRPS) module then amidates the carboxyl end of the polyketide with a 2S,3S-methylproline derived from L-isoleucine by the 2-oxoglutarate-dependent dioxygenase ucsF which converts L-isoleucine to (4S,5S)-4-methylpyrroline-5-carboxylate that is further converted to 2S,3S-methylproline by the pyrroline-5-carboxylate reductase ucsG (PubMed:29373009). Reductive release of the completed aminoacyl polyketide from the assembly line can form the 3-pyrrolin-2-one structure via an intramolecular Knoevenagel reaction (PubMed:29373009). Because ucsA lacks a designated enoylreductase (ER) domain, the required activity is provided the enoyl reductase ucsL (PubMed:29373009). This keto acyclic precursor is the substrate of the Diels-Alderase ucsH, that catalyzes the Diels-Alder cycloaddition (PubMed:29373009). Oxidation of the 3S-methyl group to a carboxylate by the cytochrome P450 monooxygenase ucsK allows an oxa-Michael cyclization that might involve the reductase/dehydrogenase ucsI and which furnishes the furopyrrolizidine (PubMed:29373009). The oxidase ucsJ likely plays a critical role in stereoselective reduction of the C5-C6 double bond to afford the required R-configured carboxylate group (Probable). Further enolization and oxidation at C5 by an unidentified enzyme affords the last intermediate that can undergo oxa-Michael cyclization to yield UCS1025A (Probable).
  Evidence for the pathway: curator inference (PMID:29373009)
Member: 2-oxoglutarate-dependent dioxygenase ucsF, gene ucsF, UniProt A0A411KUQ7, EC 1.14.11.-
  Cofactors: Fe(2+)
  Function: 2-oxoglutarate-dependent dioxygenase; part of the gene cluster that mediates the biosynthesis of UCS1025A, a member of the pyrrolizidinone family that acts as a strong telomerase inhibitor and displays potent antibacterial and antitumor properties (PubMed:29373009). These compounds share a hemiaminal-containing pyrrolizidinone core fused with a gamma-lactone, giving a furopyrrolizidine that is connected to a decalin fragment (PubMed:29373009). The polyketide synthase module (PKS) of the PKS-NRPS ucsA is responsible for the synthesis of the polyketide backbone via the condensation of an acetyl-CoA starter unit with 6 malonyl-CoA units (PubMed:29373009). The downstream nonribosomal peptide synthetase (NRPS) module then amidates the carboxyl end of the polyketide with a 2S,3S-methylproline derived from L-isoleucine by the 2-oxoglutarate-dependent dioxygenase ucsF which converts L-isoleucine to (4S,5S)-4-methylpyrroline-5-carboxylate that is further converted to 2S,3S-methylproline by the pyrroline-5-carboxylate reductase ucsG (PubMed:29373009). Reductive release of the completed aminoacyl polyketide from the assembly line can form the 3-pyrrolin-2-one structure via an intramolecular Knoevenagel reaction (PubMed:29373009). Because ucsA lacks a designated enoylreductase (ER) domain, the required activity is provided the enoyl reductase ucsL (PubMed:29373009). This keto acyclic precursor is the substrate of the Diels-Alderase ucsH, that catalyzes the Diels-Alder cycloaddition (PubMed:29373009). Oxidation of the 3S-methyl group to a carboxylate by the cytochrome P450 monooxygenase ucsK allows an oxa-Michael cyclization that might involve the reductase/dehydrogenase ucsI and which furnishes the furopyrrolizidine (PubMed:29373009). The oxidase ucsJ likely plays a critical role in stereoselective reduction of the C5-C6 double bond to afford the required R-configured carboxylate group (Probable). Further enolization and oxidation at C5 by an unidentified enzyme affords the last intermediate that can undergo oxa-Michael cyclization to yield UCS1025A (Probable).
  Evidence for the pathway: experimental (PMID:29373009)
Member: Pyrroline-5-carboxylate reductase ucsG, gene ucsG, UniProt A0A411KUQ8, EC 1.5.1.-
  Function: Pyrroline-5-carboxylate reductase; part of the gene cluster that mediates the biosynthesis of UCS1025A, a member of the pyrrolizidinone family that acts as a strong telomerase inhibitor and displays potent antibacterial and antitumor properties (PubMed:29373009). These compounds share a hemiaminal-containing pyrrolizidinone core fused with a gamma-lactone, giving a furopyrrolizidine that is connected to a decalin fragment (PubMed:29373009). The polyketide synthase module (PKS) of the PKS-NRPS ucsA is responsible for the synthesis of the polyketide backbone via the condensation of an acetyl-CoA starter unit with 6 malonyl-CoA units (PubMed:29373009). The downstream nonribosomal peptide synthetase (NRPS) module then amidates the carboxyl end of the polyketide with a 2S,3S-methylproline derived from L-isoleucine by the 2-oxoglutarate-dependent dioxygenase ucsF which converts L-isoleucine to (4S,5S)-4-methylpyrroline-5-carboxylate that is further converted to 2S,3S-methylproline by the pyrroline-5-carboxylate reductase ucsG (PubMed:29373009). Reductive release of the completed aminoacyl polyketide from the assembly line can form the 3-pyrrolin-2-one structure via an intramolecular Knoevenagel reaction (PubMed:29373009). Because ucsA lacks a designated enoylreductase (ER) domain, the required activity is provided the enoyl reductase ucsL (PubMed:29373009). This keto acyclic precursor is the substrate of the Diels-Alderase ucsH, that catalyzes the Diels-Alder cycloaddition (PubMed:29373009). Oxidation of the 3S-methyl group to a carboxylate by the cytochrome P450 monooxygenase ucsK allows an oxa-Michael cyclization that might involve the reductase/dehydrogenase ucsI and which furnishes the furopyrrolizidine (PubMed:29373009). The oxidase ucsJ likely plays a critical role in stereoselective reduction of the C5-C6 double bond to afford the required R-configured carboxylate group (Probable). Further enolization and oxidation at C5 by an unidentified enzyme affords the last intermediate that can undergo oxa-Michael cyclization to yield UCS1025A (Probable).
  Evidence for the pathway: experimental (PMID:29373009)
Member: Diels-Alderase ucsH, gene ucsH, UniProt A0A411KUQ1, EC 5.5.1.-
  Location: Membrane; Single-pass membrane protein
  Function: Diels-Alderase; part of the gene cluster that mediates the biosynthesis of UCS1025A, a member of the pyrrolizidinone family that acts as a strong telomerase inhibitor and displays potent antibacterial and antitumor properties (PubMed:29373009). These compounds share a hemiaminal-containing pyrrolizidinone core fused with a gamma-lactone, giving a furopyrrolizidine that is connected to a decalin fragment (PubMed:29373009). The polyketide synthase module (PKS) of the PKS-NRPS ucsA is responsible for the synthesis of the polyketide backbone via the condensation of an acetyl-CoA starter unit with 6 malonyl-CoA units (PubMed:29373009). The downstream nonribosomal peptide synthetase (NRPS) module then amidates the carboxyl end of the polyketide with a 2S,3S-methylproline derived from L-isoleucine by the 2-oxoglutarate-dependent dioxygenase ucsF which converts L-isoleucine to (4S,5S)-4-methylpyrroline-5-carboxylate that is further converted to 2S,3S-methylproline by the pyrroline-5-carboxylate reductase ucsG (PubMed:29373009). Reductive release of the completed aminoacyl polyketide from the assembly line can form the 3-pyrrolin-2-one structure via an intramolecular Knoevenagel reaction (PubMed:29373009). Because ucsA lacks a designated enoylreductase (ER) domain, the required activity is provided the enoyl reductase ucsL (PubMed:29373009). This keto acyclic precursor is the substrate of the Diels-Alderase ucsH, that catalyzes the Diels-Alder cycloaddition (PubMed:29373009). Oxidation of the 3S-methyl group to a carboxylate by the cytochrome P450 monooxygenase ucsK allows an oxa-Michael cyclization that might involve the reductase/dehydrogenase ucsI and which furnishes the furopyrrolizidine (PubMed:29373009). The oxidase ucsJ likely plays a critical role in stereoselective reduction of the C5-C6 double bond to afford the required R-configured carboxylate group (Probable). Further enolization and oxidation at C5 by an unidentified enzyme affords the last intermediate that can undergo oxa-Michael cyclization to yield UCS1025A (Probable).
  Evidence for the pathway: experimental (PMID:29373009)
Member: Medium chain reductase/dehydrogenase ucsI, gene ucsI, UniProt A0A411KUQ9, EC 1.-.-.-
  Cofactors: Zn(2+)
  Function: Medium chain reductase/dehydrogenase; part of the gene cluster that mediates the biosynthesis of UCS1025A, a member of the pyrrolizidinone family that acts as a strong telomerase inhibitor and displays potent antibacterial and antitumor properties (PubMed:29373009). These compounds share a hemiaminal-containing pyrrolizidinone core fused with a gamma-lactone, giving a furopyrrolizidine that is connected to a decalin fragment (PubMed:29373009). The polyketide synthase module (PKS) of the PKS-NRPS ucsA is responsible for the synthesis of the polyketide backbone via the condensation of an acetyl-CoA starter unit with 6 malonyl-CoA units (PubMed:29373009). The downstream nonribosomal peptide synthetase (NRPS) module then amidates the carboxyl end of the polyketide with a 2S,3S-methylproline derived from L-isoleucine by the 2-oxoglutarate-dependent dioxygenase ucsF which converts L-isoleucine to (4S,5S)-4-methylpyrroline-5-carboxylate that is further converted to 2S,3S-methylproline by the pyrroline-5-carboxylate reductase ucsG (PubMed:29373009). Reductive release of the completed aminoacyl polyketide from the assembly line can form the 3-pyrrolin-2-one structure via an intramolecular Knoevenagel reaction (PubMed:29373009). Because ucsA lacks a designated enoylreductase (ER) domain, the required activity is provided the enoyl reductase ucsL (PubMed:29373009). This keto acyclic precursor is the substrate of the Diels-Alderase ucsH, that catalyzes the Diels-Alder cycloaddition (PubMed:29373009). Oxidation of the 3S-methyl group to a carboxylate by the cytochrome P450 monooxygenase ucsK allows an oxa-Michael cyclization that might involve the reductase/dehydrogenase ucsI and which furnishes the furopyrrolizidine (PubMed:29373009). The oxidase ucsJ likely plays a critical role in stereoselective reduction of the C5-C6 double bond to afford the required R-configured carboxylate group (Probable). Further enolization and oxidation at C5 by an unidentified enzyme affords the last intermediate that can undergo oxa-Michael cyclization to yield UCS1025A (Probable).
  Evidence for the pathway: curator inference (PMID:29373009)
Member: Oxidase ucsJ, gene ucsJ, UniProt A0A411KUU5, EC 1.-.-.-
  Function: Oxidase; part of the gene cluster that mediates the biosynthesis of UCS1025A, a member of the pyrrolizidinone family that acts as a strong telomerase inhibitor and displays potent antibacterial and antitumor properties (PubMed:29373009). These compounds share a hemiaminal-containing pyrrolizidinone core fused with a gamma-lactone, giving a furopyrrolizidine that is connected to a decalin fragment (PubMed:29373009). The polyketide synthase module (PKS) of the PKS-NRPS ucsA is responsible for the synthesis of the polyketide backbone via the condensation of an acetyl-CoA starter unit with 6 malonyl-CoA units (PubMed:29373009). The downstream nonribosomal peptide synthetase (NRPS) module then amidates the carboxyl end of the polyketide with a 2S,3S-methylproline derived from L-isoleucine by the 2-oxoglutarate-dependent dioxygenase ucsF which converts L-isoleucine to (4S,5S)-4-methylpyrroline-5-carboxylate that is further converted to 2S,3S-methylproline by the pyrroline-5-carboxylate reductase ucsG (PubMed:29373009). Reductive release of the completed aminoacyl polyketide from the assembly line can form the 3-pyrrolin-2-one structure via an intramolecular Knoevenagel reaction (PubMed:29373009). Because ucsA lacks a designated enoylreductase (ER) domain, the required activity is provided the enoyl reductase ucsL (PubMed:29373009). This keto acyclic precursor is the substrate of the Diels-Alderase ucsH, that catalyzes the Diels-Alder cycloaddition (PubMed:29373009). Oxidation of the 3S-methyl group to a carboxylate by the cytochrome P450 monooxygenase ucsK allows an oxa-Michael cyclization that might involve the reductase/dehydrogenase ucsI and which furnishes the furopyrrolizidine (PubMed:29373009). The oxidase ucsJ likely plays a critical role in stereoselective reduction of the C5-C6 double bond to afford the required R-configured carboxylate group (Probable). Further enolization and oxidation at C5 by an unidentified enzyme affords the last intermediate that can undergo oxa-Michael cyclization to yield UCS1025A (Probable).
  Evidence for the pathway: experimental (PMID:29373009)
Member: Cytochrome P450 monooxygenase ucsK, gene ucsK, UniProt A0A411KUQ5, EC 1.-.-.-
  Cofactors: heme
  Location: Membrane; Single-pass membrane protein
  Function: Cytochrome P450 monooxygenase; part of the gene cluster that mediates the biosynthesis of UCS1025A, a member of the pyrrolizidinone family that acts as a strong telomerase inhibitor and displays potent antibacterial and antitumor properties (PubMed:29373009). These compounds share a hemiaminal-containing pyrrolizidinone core fused with a gamma-lactone, giving a furopyrrolizidine that is connected to a decalin fragment (PubMed:29373009). The polyketide synthase module (PKS) of the PKS-NRPS ucsA is responsible for the synthesis of the polyketide backbone via the condensation of an acetyl-CoA starter unit with 6 malonyl-CoA units (PubMed:29373009). The downstream nonribosomal peptide synthetase (NRPS) module then amidates the carboxyl end of the polyketide with a 2S,3S-methylproline derived from L-isoleucine by the 2-oxoglutarate-dependent dioxygenase ucsF which converts L-isoleucine to (4S,5S)-4-methylpyrroline-5-carboxylate that is further converted to 2S,3S-methylproline by the pyrroline-5-carboxylate reductase ucsG (PubMed:29373009). Reductive release of the completed aminoacyl polyketide from the assembly line can form the 3-pyrrolin-2-one structure via an intramolecular Knoevenagel reaction (PubMed:29373009). Because ucsA lacks a designated enoylreductase (ER) domain, the required activity is provided the enoyl reductase ucsL (PubMed:29373009). This keto acyclic precursor is the substrate of the Diels-Alderase ucsH, that catalyzes the Diels-Alder cycloaddition (PubMed:29373009). Oxidation of the 3S-methyl group to a carboxylate by the cytochrome P450 monooxygenase ucsK allows an oxa-Michael cyclization that might involve the reductase/dehydrogenase ucsI and which furnishes the furopyrrolizidine (PubMed:29373009). The oxidase ucsJ likely plays a critical role in stereoselective reduction of the C5-C6 double bond to afford the required R-configured carboxylate group (Probable). Further enolization and oxidation at C5 by an unidentified enzyme affords the last intermediate that can undergo oxa-Michael cyclization to yield UCS1025A (Probable).
  Evidence for the pathway: experimental (PMID:29373009)
Member: Trans-enoyl reductase ucsL, gene ucsL, UniProt A0A411KUQ4, EC 1.-.-.-
  Function: Trans-enoyl reductase; part of the gene cluster that mediates the biosynthesis of UCS1025A, a member of the pyrrolizidinone family that acts as a strong telomerase inhibitor and displays potent antibacterial and antitumor properties (PubMed:29373009). These compounds share a hemiaminal-containing pyrrolizidinone core fused with a gamma-lactone, giving a furopyrrolizidine that is connected to a decalin fragment (PubMed:29373009). The polyketide synthase module (PKS) of the PKS-NRPS ucsA is responsible for the synthesis of the polyketide backbone via the condensation of an acetyl-CoA starter unit with 6 malonyl-CoA units (PubMed:29373009). The downstream nonribosomal peptide synthetase (NRPS) module then amidates the carboxyl end of the polyketide with a 2S,3S-methylproline derived from L-isoleucine by the 2-oxoglutarate-dependent dioxygenase ucsF which converts L-isoleucine to (4S,5S)-4-methylpyrroline-5-carboxylate that is further converted to 2S,3S-methylproline by the pyrroline-5-carboxylate reductase ucsG (PubMed:29373009). Reductive release of the completed aminoacyl polyketide from the assembly line can form the 3-pyrrolin-2-one structure via an intramolecular Knoevenagel reaction (PubMed:29373009). Because ucsA lacks a designated enoylreductase (ER) domain, the required activity is provided the enoyl reductase ucsL (PubMed:29373009). This keto acyclic precursor is the substrate of the Diels-Alderase ucsH, that catalyzes the Diels-Alder cycloaddition (PubMed:29373009). Oxidation of the 3S-methyl group to a carboxylate by the cytochrome P450 monooxygenase ucsK allows an oxa-Michael cyclization that might involve the reductase/dehydrogenase ucsI and which furnishes the furopyrrolizidine (PubMed:29373009). The oxidase ucsJ likely plays a critical role in stereoselective reduction of the C5-C6 double bond to afford the required R-configured carboxylate group (Probable). Further enolization and oxidation at C5 by an unidentified enzyme affords the last intermediate that can undergo oxa-Michael cyclization to yield UCS1025A (Probable).
  Evidence for the pathway: experimental (PMID:29373009)
